Advances in the systemic treatment of therapeutic approaches in biliary tract cancer
Advances in the systemic treatment of therapeutic approaches in biliary tract cancer. O. Mirallas, et al. ESMO Open. 2022 Jun;7(3):100503. PMC9198382, F4

FGFR structure, signaling, and its alterations in cancer. FGFR is a transmembrane receptor tyrosine kinase, activating downstream signaling through three different pathways: via intracellular receptor substrates STAT, FRS2, and phospholipase C-γ1 (PLC-γ), leading ultimately to up-regulation of the RAS-dependent MAPK and Ras-independent PI3K-Akt signaling pathways (Adapted from Brooks et al., 2012).Trk receptors, ALK and ROS fusions; signaling pathway. TrkA, B, and C upon neurotrophin binding, activate downstream signaling cascades of the MAPK, PI3K, and PLC-γ pathways. ALK and ROS fusions, through the activation of the intracellular substrate SHP2, activate the same pathways mentioned before; PLC-γ, MAPK, PI3K, and the STAT pathway through the activation of JAK (Adapted from Kheder and Hong, 2018, Della Corte et al., 2018, and Davies and Doebele, 2013). HER2 receptor: signaling pathway and alterations. The HER2 has tyrosine activity similar to EGFR. The HER2 activation leads to tumorigenesis through the activation of MAPK and PI3K pathways, increasing proliferation, cell cycle progression through the activation of cyclin D, and inhibition of p27, and ultimately leading to cell survival (Adapted from Pollock and Grandis, 2015 and LV et al., 2016).AKT, protein kinase B; ALK,anaplastic lymphoma kinase; BRAF, v-raf murine sarcoma viral oncogene homolog B1; DAG, diacylglycerol; ERK, extracellular signal-regulated kinase; GAB1, GRB2-associated-binding protein 1; GRB2, Growth factor receptor-bound protein 2; GSK3, Glycogen synthase kinase-3; HER, human epidermal growth factor receptor; IP3, inositol triphosphate; JAK, Janus tyrosine kinase; MAPK, mitogen-activated protein kinase; MDM2, Mouse double minute 2 homolog; MEK, mitogen-activated protein kinase kinase; mTOR, mammalian/mechanistic target of rapamycin; PDK, phosphoinositide-dependent protein kinase; PI3K, phosphatidylinositol 3-kinase; PIP2, phosphatidylinositol 4,5-bisphosphate; PKC, protein kinase C; RAS, rat sarcoma virus; ROS, c-ros oncogene 1; SHC, src homology/collagen; SHP2, tyrosine phosphatase 2; SOS, son of sevenless; STAT, signal transducers and activators of transcription; T-DM1, trastuzumab emtansine; TrK, tropomyosin receptor kinase.Figure subject to copyright (OMMS©). Send email to omirallas@vhebron.net to request access.

Automatic matches of the figure's words to Homo sapiens gene names (unchecked): GAB1, BRAF, GRB2, ALK
